Reaction: ATP + D-Allose <-> ADP + D-Allose 6-phosphate (SABIO-RK)

Escherichia coli: allose kinase (EC 2.7.1.55), alsK (P32718). Source: Divergent evolution of function in the ROK sugar kinase superfamily: role of enzyme loops in substrate specificity (PMID 17979299).
  ATP + D-Allose => ADP + D-Allose 6-phosphate; rate law Michaelis-Menten; recombinant; pH 7.6, 25 °C; kcat 47 ± 0.7 s^-1, kcat/Km(D-Allose) 2.5e+05 ± 1e+04 M^-1 s^-1, Km(D-Allose) 0.00019 ± 1e-05 M, concentration(ATP) 0.0075 M
  D-Allose + ATP => ADP + D-Allose 6-phosphate; rate law Michaelis-Menten; recombinant; pH 7.6, 25 °C; kcat 47 ± 0.7 s^-1, Km(ATP) 0.00027 ± 2e-05 M, concentration(ATP) 0.005 to 0.025 M
  D-Allose + ATP => D-Allose 6-phosphate + ADP
  D-Allose + ATP => ADP + D-Allose 6-phosphate
Rattus norvegicus: hexokinase (EC 2.7.1.1), Hk3 (P27926), Hk2 (P27881). Source: Substrate specificity of hexokinases (PMID 13758791).
  ATP + D-Allose => ADP + D-Allose 6-phosphate; tissue intestine; rate law Michaelis-Menten; pH 7.4, 30 °C; Km(D-Allose) 0.001 M, concentration(ATP) 0.002 M
  ATP + D-Allose => D-Allose 6-phosphate + ADP; tissue kidney; rate law Michaelis-Menten; pH 7.4, 30 °C; concentration(ATP) 0.002 M, Km(D-Allose) 0.008 M
  D-Allose + ATP => D-Allose 6-phosphate + ADP; tissue liver; rate law Michaelis-Menten; pH 7.4, 30 °C; Km(D-Allose) 0.0035 M, concentration(ATP) 0.002 M